TUBGCP3: innate immunity interactions
Curated in InnateDB. Organism: Homo sapiens.

- TUBGCP3 interacts with ELAVL1 (physical association; TUBGCP3 rna). anti bait coimmunoprecipitation, epithelial cell, cervical cancer cell line, PMID 19322201